Organism: Homo sapiens
Source: TCDB, family

Members (2):
TM9SF1, TM9SF2

Category: Endomembrane protein-70 (EMP70)